Pathway figure: Estrogen receptor-mediated genomic and non-genomic signaling pathways
Paper: The Role of Estrogen Signaling Pathway and Targeted Therapy Exploration in Urological Tumors. Cunzhen Ma, et al. Int J Biol Sci. 2026;22(3). PMC12836535, F2
Automatic matches of the figure's words to Homo sapiens gene names (unchecked): GPER1, NAA10, MARK1, PIK3CA, PIK3CB, PIK3CD, PIK3CG, PIK3R3, PIK3R4, PIK3R5, PIK3R6, PIK3R1, PIK3R2, TGFB1, ESR2, ESR1, ERAL1, SOD1, TF

Caption: Estrogen receptor-mediated genomic and non-genomic signaling pathways. The mechanism by which estrogen regulates intracellular signal transduction and gene expression through different receptor pathways. It is broadly divided into three signaling pathways: the genomic classical pathway, the genomic non-classical pathway, and the non-genomic pathway. a. Genomic Classical Pathway (Yellow arrows): Estrogen binds to ERα or ERβ within the cell nucleus, forming a homodimer or heterodimer, which then binds to ERE (Estrogen Response Elements) on DNA, activating gene transcription. b. Genomic Non-Classical Pathway (Red arrows): After estrogen binds to ERα or ERβ, the receptors can interact with other transcription factors (TFs), influencing gene expression without direct dependence on ERE binding. c. Non-Genomic Pathway (Green arrows): Estrogen activates downstream signaling pathways such as MAPK, PI3K, NF-κB, TGF-β1, cAMP, and Ca²⁺ through GPER on the cell membrane, facilitating rapid cellular signaling. Additionally, ERα and ERβ are also involved in non-genomic signaling pathways, indirectly affecting gene expression through phosphorylation and protein interactions
